MNXR192253: R09091

Reaction: H(+) (MNXM1) + capsaicin (MNXM726635) + H2O (WATER) = 8-Methyl-6-nonenoic acid (MNXM6140) + vanillylamine (MNXM6475)
Mass and charge balanced.
Compounds:
- H(+) (MNXM1; mnx:PROTON), H, charge 1, SMILES [H+]
- capsaicin (MNXM726635; chebi:3374), C18H27NO3, charge 0, SMILES COC1=CC(CNC(=O)CCCC/C=C/C(C)C)=CC=C1O
- H2O (WATER; mnx:WATER), H2O, charge 0, SMILES [H]O[H]
- 8-Methyl-6-nonenoic acid (MNXM6140; chebi:81581), C10H18O2, charge 0, SMILES CC(C)/C=C/CCCCC(=O)O
- vanillylamine (MNXM6475; chebi:149596), C8H12NO2, charge 1, SMILES COC1=C(O)C=CC(C[NH3+])=C1

The same reaction in each source database:
- ModelSEED rxn15958 (R09091): Vanillylamine + 8-Methyl-6-nonenoic acid = H2O + Capsaicin
- ModelSEED rxn25239 (RXN-8927.c): Vanillylamine + 8-Methyl-6-nonenoic acid = H2O + Capsaicin
